Circulating extracellular RNAs, myocardial remodeling, and heart failure in patients with acute coronary syndrome
Circulating extracellular RNAs, myocardial remodeling, and heart failure in patients with acute coronary syndrome. Khanh-Van Tran, et al. J Clin Transl Res. 2019 Sep 8;5(1):33-43. PMC6765153, Figure 2

. A network analysis of predicted targets of miR-29-3p, miR-584-5p, and miR-1247-5p as performed by ingenuity pathway analysis (IPA). Nodes represent signaling pathways, and lines are protein targets that are common between nodes. Nodes labeled with pathways are previously associated with inflammation, cardiac necrosis, and fibrosis. p53 and TGF-β signaling pathways are highlighted in red as they are pathways consistent with GO term analysis. Full list of top 20 predicted pathway by IPA is available in Supplementary Table 3.
